11 reactions in ModelSEED biochemistry, ordered through shared intermediates.

1. NADH + H+ + Ubiquinone-8 => NAD + Ubiquinol-8
  dihydronicotinamide adenine dinucleotide-coenzyme Q reductase, rxn08975; EC 1.6.5.2, 1.6.5.3, 1.6.5.9
2. Succinate + Ubiquinone-8 => Fumarate + Ubiquinol-8
  fumarate reductase complex (i.e. FRD, involved in anaerobic respiration, repressed in aerobic respiration), rxn09272; EC 1.3.5.1, 1.3.99.1
3. NADH + H+ + Ubiquinone-9 => NAD + ubiquinol(9)
  dihydronicotinamide adenine dinucleotide-coenzyme Q reductase, rxn36772; EC 1.6.5.2, 1.6.5.3
4. NADH + H+ + Ubidecarenone => NAD + ubiquinol(10)
  dihydronicotinamide adenine dinucleotide-coenzyme Q reductase, rxn36773; EC 1.6.5.2, 1.6.5.3
5. Succinate + Ubiquinone-9 => Fumarate + ubiquinol(9)
  fumarate reductase complex (i.e. FRD, involved in anaerobic respiration, repressed in aerobic respiration), rxn37562; EC 1.3.5.1
6. Succinate + Ubidecarenone => Fumarate + ubiquinol(10)
  fumarate reductase complex (i.e. FRD, involved in anaerobic respiration, repressed in aerobic respiration), rxn37563; EC 1.3.5.1
7. 2 Cytochromes-C-Oxidized + Ubiquinols <=> 2 H+ + 2 Cytochromes-C-Reduced + Ubiquinones
  ubiquinol-cytochrome c oxidoreductase, rxn16999; EC 1.10.2.2
8. O2 + 4 H+ + 4 Cytochromes-C-Reduced <=> 2 H2O + 4 Cytochromes-C-Oxidized
  complex IV (mitochondrial electron transport), rxn19357; EC 1.9.3.1
9. NADH + H+ + Ubiquinones <=> NAD + Ubiquinols
  dihydronicotinamide adenine dinucleotide-coenzyme Q reductase, rxn20240; EC 1.6.5.-, 1.6.5.3, 1.6.5.9
10. Succinate + Ubiquinones <=> Fumarate + Ubiquinols
  fumarate reductase complex (i.e. FRD, involved in anaerobic respiration, repressed in aerobic respiration), rxn27229; EC 1.3.5.1
11. O2 [inside] + 8 H+ [inside] + 4 Cytochromes-C-Reduced [outside] <=> 2 H2O [inside] + 4 H+ [outside] + 4 Cytochromes-C-Oxidized [outside]
  unnamed reaction, rxn44249; EC 1.9.3.1

Name of this MetaCyc pathway: aerobic respiration II (cytochrome c) (yeast)
Classes: Aerobic Respiration; Electron Transfer; ; Generation of Precursor Metabolite and Energy
Contained in: aerobic respiration I (cytochrome c)